Kinetic measurements of one enzymatic reaction
Escherichia coli: glycine hydroxymethyltransferase (EC 2.1.2.1), glyA (P0A825). Source: Serine hydroxymethyltransferase from Escherichia coli: purification and properties (PMID 3891721).
  forward direction; Kd(Glycine) 0.00025 M

Reaction: Glycine + holo-SHMT-Tetrahydrofolate <-> Enzyme-Tetrahydrofolate-Glycine complex (SABIO-RK)